Celecoxib
Pimephales promelas, Comparative Toxicogenomics Database, MeSH D000068579

Celecoxib results in decreased expression of mRNA:
- ABCG2B, ACTA2, ADAR, ADARB1A, ADGRD2, ADGRL4, AGTR2, ALDH1A2, AMPD3B, ANKRD13D, ANPEPB.1, AP3M2, ARPC1B, ATF4B, ATP13A3, ATP1B1B, ATP2B4, B4GALT1L, BMPR2A, C1QTNF1, CALD1B, CASP9, CCKB, CCN4A, CCNF, CD248B, CD4-1, CD74B, CEBPB, CFAP57, CHRM2B, CIITA, CLEC11A, CLIC2, CLMP, CNDP2, CNOT11, COL1A1B, COL6A1, CREB3L3L, CUZD1.1, CYP4F3, CYTH1A, DCN, DIRAS1B, DNAJC10, DOC2G, DOK1B, DRC2, DYNC1I1, EFEMP2A, EGLN2, ENTPD1, EPHA8, ERCC6, EZH2, FABP4A, FAM13A, FBLN1, FBXW10, FEZF2, FKBP1B, FSTL1B, FTH1A, GABRB2, GATA6, GB, GDF9, GJA1B, IGFLR1, IL13RA1, JAK1, JUN, KERA, KPNA5, LCP1, LGALS3B, LGALS9L3, LITAF, LMAN2, LMBRD2B, LPAR6A, MAFBA, MAMDC2A, MAMDC2B, MAP2K1, MAPK11, ME3, MFGE8B, MHC1UIA, MTSS1LA, NCSTN, NFIA, NRSN1, NUMB, NVL, OCLNA, OCRL, OGT.1, P4HA1A, PDE4CA, PDGFAB, PEPD, PGFB, PHLDA1, PLEK, PLEKHG5A, PLEKHO1B, PLOD1A, PNCK, PNRC1, PRKAR2AA, PRMT8B, PRR12B, PRRX1A, PSTPIP1A, PTPN4A, RAD23B, RGS18, RND3B, RPLP1, RUNX1, SAA, SB, SCAF4A, SCG3, SCN8AA, SERTAD2B, SETD1A, SH2D3CA, SH3BP5A, SHISA6, SLC18A2, SLC24A4A, SLC2A15B, SLC36A1, SLC43A2B, SLC7A2, SOCS3A, SOCS7, SOX11A, SPI1B, STOM, SYT4, TFAP2A, TIPARP, TMCC1B, TNFAIP8L3, TNFRSF1A, TNIP2 (PMID 28201806)
- TNNT2A, TOP1MT, TRMT2A, TUBB4B, TXNIPA, VCAM1B, WBP2NL, WDR21, WIPI1, WT1B, XYLT1, YEATS4, ZAP70, ZCCHC24, ZNF593 (PMID 28201806)

Celecoxib results in increased expression of mRNA:
- ABAT, ABCE1, ABHD4, ACE2, ACVR2AA, ADAL, ADAM19B, AKNA, ANKRD45, ATAD5A, ATF6B, BAIAP2L2B, BLM, BOLA1, C8B, CCDC126, CCDC18, CHUK, CIB2, COX14, CRACR2AB, CYP2K21, CYP2N13, DDAH1, DECR1, DGAT2, DNAJB13, DNAJC3B, DRAXIN, DYDC2, ERCC2, ERP27, GAD1B, GALR2B, GAMT, GCSHB, GKAP1, GLRA4A, GNAS, GOLT1BB, GPAA1, GPR158A, GTF3C5, HPDL, IFNGR2, IQCC, ITGA6A, KATNAL1, KIF21B, KIN, KLC2, KLHL31, LARP7, LPCAT3, MACO1B, MAO, MAP2K1, MASP1, MCCC2, MCM5, METTL22, MGAT1A, MRPL21, MRPL40, MRPS5, MTFR1, MUC5.2, NAV3, NSMFB, NT5C1AB, NUDT9, OPCML, P2RY1, P3H1, PACRG, PANE1, PANX1A, PCMT, PCSK5B, PKN1B, PPIL4, PSMG1, RAB19, RAD9B, RALGAPA1, RAPGEF2, RBMX2, RBPJB, ROBO3, RPUSD4, RSPH14, SALL3B, SCRN2, SEC24C, SEMA4E, SETD7, SHKBP1, SLC25A46, SLC45A4, SLC5A8L, SMPD5, SNN, SPATA6, ST8SIA4, STX12L, TERF2IP, THAP4, TLCD1, TMEM229A, TRIM35-27, TRPN1, TSC22D1, TSGA10, TTC33, TTPA, UBALD1A, UROS, UTP15, VSIG8B, VTI1A, WDR13, ZUFSP (PMID 28201806)
